Candidate Homo sapiens genes, from OCR of the figure and alias matching: IGF1, HGF, CTNNB1, PCNA

Caption: Our results are summarized in this diagram. GPHD and damulin B activate the PI3K and Akt pathways, which leads to the induction of several growth factors. We assume that these growth factors are secreted to the medium and then act as growth factors for hDPCs in an autocrine manner. As a result, this signal loop might be amplified by GPHD and damulin B. The dashed line indicates the speculation of the authors
Paper: Gynostemma pentaphyllum Hydrodistillate and Its Major Component Damulin B Promote Hair Growth-Inducing Properties In Vivo and In Vitro via the Wnt/β-Catenin Pathway in Dermal Papilla Cells. Lochana Kovale, et al. Nutrients. 2024 Apr;16(7). PMC11013310, F6
Pathway figure: Our results are summarized in this diagram
